Poxvirus-OPG022 inhibition of host IL18 signaling pathway (Human-Poxvirus)
GO-CAM causal activity model. Organism: Homo sapiens, Vaccinia virus WR.

Steps, upstream to downstream:
1. receptor decoy activity, enabled by OPG022 [PMID 10769064]
   input: IL18 [PMID 10769064]
   occurs in: extracellular region [PMID 10769064]
   part of: obsolete suppression by virus of host cytokine activity [PMID 10769064]
   directly negatively regulates (-) step 2 (IL18 cytokine activity) [PMID 10769064]

2. cytokine activity, enabled by IL18 [PMID 14528293]
   input: IL18R1 [PMID 9325300]
   occurs in: extracellular region [PMID 21323571]
   part of: interleukin-18-mediated signaling pathway [PMID 25500532]
   directly positively regulates (+) step 3 (IL18R1 interleukin-18 receptor activity) [PMID 9325300]

3. interleukin-18 receptor activity, enabled by IL18R1 [PMID 25500532]
   occurs in: plasma membrane [PMID 25500532]
   part of: interleukin-18-mediated signaling pathway [PMID 25500532]
   directly positively regulates (+) step 4 (IL18RAP coreceptor activity) [PMID 25500532]

4. coreceptor activity, enabled by IL18RAP [PMID 25500532]
   occurs in: plasma membrane [PMID 25500532]
   part of: interleukin-18-mediated signaling pathway [PMID 25500532]

Gene products: IL18, IL18R1, IL18RAP, OPG022